superpathway of Kdo2-lipid A biosynthesis

Organism: Escherichia coli K-12 MG1655
Source: EcoCyc 27.1

Reactions in order:
[lipid IVA biosynthesis (E. coli)]
1. an (3R)-3-hydroxymyristoyl-[acp] + UDP-N-acetyl-α-D-glucosamine => UDP-3-O-[(3R)-3-hydroxymyristoyl]-N-acetyl-α-D-glucosamine + a holo-[acyl-carrier protein] (EC 2.3.1.129; UDPNACETYLGLUCOSAMACYLTRANS-RXN)
   enzyme: acyl-[acyl-carrier-protein]—UDP-N-acetylglucosamine O-acyltransferase, encoded by lpxA (b0181); inhibited by an ubiquinone + succinate [in] <=> an ubiquinol + fumarate [in]; Km UDP-N-acetyl-α-D-glucosamine 99 µM; evidence: experimental, PMID 8366124
2. UDP-3-O-[(3R)-3-hydroxymyristoyl]-N-acetyl-α-D-glucosamine + H2O => UDP-3-O-(3-hydroxymyristoyl)-α-D-glucosamine + acetate (EC 3.5.1.108; UDPACYLGLCNACDEACETYL-RXN)
   enzyme: UDP-3-O-acyl-N-acetylglucosamine deacetylase, encoded by lpxC (b0096); inhibited by dipicolinate, Zn2+, EDTA, N-ethylmaleimide; Km UDP-3-O-[(3R)-3-hydroxymyristoyl]-N-acetyl-α-D-glucosamine 2.1 µM; evidence: experimental, PMID 8530464, 10026271, 3288280
3. an (3R)-3-hydroxymyristoyl-[acp] + UDP-3-O-(3-hydroxymyristoyl)-α-D-glucosamine => UDP-2-N,3-O-bis[(3R)-3-hydroxytetradecanoyl]-α-D-glucosamine + a holo-[acyl-carrier protein] + H+ (EC 2.3.1.191; UDPHYDROXYMYRGLUCOSAMNACETYLTRANS-RXN)
   enzyme: UDP-3-O-(3-hydroxymyristoyl)glucosamine N-acyltransferase, encoded by lpxD (b0179); inhibited by a holo-[acyl-carrier protein], Ca2+, Mg2+; Km an (3R)-3-hydroxymyristoyl-[acp] 12 µM, UDP-3-O-(3-hydroxymyristoyl)-α-D-glucosamine 4 µM, an (3R)-3-hydroxymyristoyl-[acp] 3.2 µM, UDP-3-O-(3-hydroxymyristoyl)-α-D-glucosamine 2.5 µM, UDP-3-O-(3-hydroxymyristoyl)-α-D-glucosamine 1.3 µM, an (3R)-3-hydroxymyristoyl-[acp] 1.9 µM; kcat UDP-3-O-(3-hydroxymyristoyl)-α-D-glucosamine 3 /s, UDP-3-O-(3-hydroxymyristoyl)-α-D-glucosamine 23 /s; evidence: experimental, PMID 3905795, 8366125, 18422345, 22381368
4. H2O + UDP-2-N,3-O-bis[(3R)-3-hydroxytetradecanoyl]-α-D-glucosamine => 2 H+ + 2,3-bis[(3R)-3-hydroxymyristoyl]-α-D-glucosaminyl 1-phosphate + UMP (EC 3.6.1.54; LIPIDXSYNTHESIS-RXN)
   enzyme: UDP-2,3-diacylglucosamine diphosphatase, encoded by lpxH (b0524); cofactors: Mn2+; inhibited by 1-(5-((4-(3-(trifluoromethyl) phenyl)piperazin-1-yl) sulfonyl) indolin-1-yl) ethan-1-one; Km UDP-2-N,3-O-bis[(3R)-3-hydroxytetradecanoyl]-α-D-glucosamine 61.7 µM; evidence: experimental, PMID 12000770, 29626094
5. 2,3-bis[(3R)-3-hydroxymyristoyl]-α-D-glucosaminyl 1-phosphate + UDP-2-N,3-O-bis[(3R)-3-hydroxytetradecanoyl]-α-D-glucosamine => H+ + lipid A disaccharide + UDP (EC 2.4.1.182; LIPIDADISACCHARIDESYNTH-RXN)
   enzyme: lipid A disaccharide synthase, encoded by lpxB (b0182); Km UDP-2-N,3-O-bis[(3R)-3-hydroxytetradecanoyl]-α-D-glucosamine 287 µM, UDP-2-N,3-O-bis[(3R)-3-hydroxytetradecanoyl]-α-D-glucosamine 114 µM, 2,3-bis[(3R)-3-hydroxymyristoyl]-α-D-glucosaminyl 1-phosphate 266 µM, 2,3-bis[(3R)-3-hydroxymyristoyl]-α-D-glucosaminyl 1-phosphate 381 µM; evidence: experimental, PMID 6345522, 3049593, 19883124, 6370995, 3531165
6. lipid A disaccharide + ATP => H+ + lipid IVA + ADP (EC 2.7.1.130; TETRAACYLDISACC4KIN-RXN)
   enzyme: tetraacyldisaccharide 4'-kinase, encoded by lpxK (b0915); cofactors: Mg2+; activated by a cardiolipin; evidence: experimental, PMID 9268317, 9575203, 3027079
[CMP-3-deoxy-D-manno-octulosonate biosynthesis]
7. D-ribulose 5-phosphate <=> aldehydo-D-arabinose 5-phosphate (EC 5.3.1.13; DARAB5PISOM-RXN)
   enzyme: D-arabinose 5-phosphate isomerase, encoded by kdsD (b3197); inhibited by Cd2+, Hg2+, Zn2+, phosphate, p-chloromercuribenzoate; Km D-ribulose 5-phosphate 350 µM, aldehydo-D-arabinose 5-phosphate 610 µM; kcat aldehydo-D-arabinose 5-phosphate 157 /s, D-ribulose 5-phosphate 255 /s; evidence: experimental, PMID 12805358, 19664604, 20039350. Note: The Keq, as determined by the endpoint assay, is 0.50 [PMID 12805358]. The thermodynamic equilibrium was measured at A5P/Ru5P, 7:3 [PMID 20039350].  D-arabinose 5-phosphate isomerase was first purified from E. coli B [PMID 5332197].
   enzyme: D-arabinose 5-phosphate isomerase, encoded by gutQ (b2708); inhibited by Zn2+; Km aldehydo-D-arabinose 5-phosphate 1200 µM, D-ribulose 5-phosphate 640 µM; kcat aldehydo-D-arabinose 5-phosphate 218 /s, D-ribulose 5-phosphate 242 /s; evidence: experimental, PMID 16199563
8. aldehydo-D-arabinose 5-phosphate <=> D-arabinofuranose 5-phosphate (RXN-16804; spontaneous)
9. D-arabinofuranose 5-phosphate + H2O + phosphoenolpyruvate => 3-deoxy-D-manno-octulosonate 8-phosphate + phosphate (EC 2.5.1.55; KDO-8PSYNTH-RXN)
   enzyme: 3-deoxy-D-manno-octulosonate 8-phosphate synthase, encoded by kdsA (b1215); inhibited by Cu2+, Hg2+, phosphate (noncompetitive), 3-deoxy-D-manno-octulosonate 8-phosphate (competitive), diethylpyrocarbonate, Cd2+, Zn2+, D-ribose 5-phosphate (competitive); Km 2-deoxy-D-ribose-5-phosphate 50 µM, D-arabinofuranose 5-phosphate 7.73 µM, D-arabinofuranose 5-phosphate 19 µM, D-arabinofuranose 5-phosphate 20 µM, phosphoenolpyruvate 4.43 µM, phosphoenolpyruvate 6 µM, D-arabinofuranose 5-phosphate 9.1 µM, phosphoenolpyruvate 6.5 µM; kcat 2-deoxy-D-ribose-5-phosphate 0.12 /s, D-arabinofuranose 5-phosphate 6.8 /s, phosphoenolpyruvate 5.31 /s, phosphoenolpyruvate 6.1 /s; evidence: experimental, PMID 8223657, 8241128, 7775423, 8688430, 9819231, 10572007, 12718525, 15882071, 15979047, 11904225, 15308670. Note: Initial purification and characterization of the enzyme was from E. coli B [PMID 6988389, 1521535] and an unnamed E. coli strain [PMID 2904815].  Enzymatic activity is competitively inhibited by the product, 3-deoxy-D-manno-octulosonate 8-phosphate (KDO8P) with a Ki of 590 µM [PMID 8223657].
10. 3-deoxy-D-manno-octulosonate 8-phosphate + H2O => 3-deoxy-α-D-manno-octulosonate + phosphate (EC 3.1.3.45; KDO-8PPHOSPHAT-RXN)
   enzyme: 3-deoxy-D-manno-octulosonate 8-phosphate phosphatase, encoded by kdsC (b3198); cofactors: Mg2+; activated by Co2+; inhibited by Hg2+, EDTA, Cu2+, Cd2+, Ca2+, chloride; Km 3-deoxy-D-manno-octulosonate 8-phosphate 71.5 µM, 3-deoxy-D-manno-octulosonate 8-phosphate 91 µM, 3-deoxy-D-manno-octulosonate 8-phosphate 75 µM; kcat 3-deoxy-D-manno-octulosonate 8-phosphate 456 /s, 3-deoxy-D-manno-octulosonate 8-phosphate 175 /s; evidence: computational, PMID 21669179, 12639950. Note: The enzyme described here was purified from E. coli B [PMID 6246070, 12639950]. The protein sequence is 99% identical to that of K-12 MG1655. The enzyme used in [PMID 19726684] appears to be from a pathogenic E. coli strain.
11. 3-deoxy-α-D-manno-octulosonate + CTP => CMP-3-deoxy-β-D-manno-octulosonate + diphosphate (EC 2.7.7.38; CPM-KDOSYNTH-RXN)
   enzyme: 3-deoxy-manno-octulosonate cytidylyltransferase, encoded by kdsB (b0918); cofactors: Mg2+; inhibited by 2β-deoxy Kdo (competitive), CMP (competitive); Km 3-deoxy-α-D-manno-octulosonate 280 µM, 3-deoxy-α-D-manno-octulosonate 290 µM, 3-deoxy-α-D-manno-octulosonate 390 µM, 3-deoxy-α-D-manno-octulosonate 520 µM, 3-deoxy-α-D-manno-octulosonate 800 µM, 3-deoxy-α-D-manno-octulosonate 2000 µM, CTP 200 µM, CTP 220 µM, CTP 330 µM, CTP 590 µM, CTP 2500 µM, 3-deoxy-α-D-manno-octulosonate 97.9 µM, CTP 4.8 µM; kcat 3-deoxy-α-D-manno-octulosonate 12.5 /s, 3-deoxy-α-D-manno-octulosonate 21.9 /s; evidence: experimental, PMID 2989246, 2997221, 3031027, 19815542, 21669179. Note: The enzyme was first purified from E. coli O111-B4 [PMID 5330266] and E. coli B [PMID 6259128].  2β-deoxy KDO is a competitive inhibitor with respect to KDO with a Ki of 2.03 µM and is a non-competitive inhibitor with respect to CTP [PMID 19815542].
[Kdo transfer to lipid IVA (E. coli)]
12. CMP-3-deoxy-β-D-manno-octulosonate + lipid IVA => H+ + α-Kdo-(2→6)-lipid IVA + CMP (EC 2.4.99.12; KDOTRANS-RXN)
   enzyme: 3-deoxy-D-manno-octulosonic acid transferase, encoded by waaA (b3633); inhibited by polymyxin B1, α-D-Kdo-(2→4)-α-D-Kdo-(2→6)-lipid A, α-Kdo-(2->4)-α-Kdo-(2->6)-lipid IVA, synthetic E. coli lipid A, lipid IVB, lipid A disaccharide, R. sphaeroides lipid A; evidence: experimental
13. α-Kdo-(2→6)-lipid IVA + CMP-3-deoxy-β-D-manno-octulosonate => H+ + α-Kdo-(2->4)-α-Kdo-(2->6)-lipid IVA + CMP (EC 2.4.99.13; KDOTRANS2-RXN)
   enzyme: KDO transferase, encoded by waaA (b3633); inhibited by tetraacyldisaccharide 4-phosphate, α-D-Kdo-(2→4)-α-D-Kdo-(2→6)-lipid A, lipid A disaccharide, R. sphaeroides lipid A, lipid IVB, polymyxin B1, α-Kdo-(2->4)-α-Kdo-(2->6)-lipid IVA, synthetic E. coli lipid A; Km CMP-3-deoxy-β-D-manno-octulosonate 88 µM, α-Kdo-(2→6)-lipid IVA 52 µM; evidence: experimental, PMID 1577828, 2651435
[(Kdo)2-lipid A biosynthesis (E. coli)]
14. a dodecanoyl-[acp] + α-Kdo-(2->4)-α-Kdo-(2->6)-lipid IVA => α-Kdo-(2->4)-α-Kdo-(2->6)-(lauroyl)-lipid IVA + a holo-[acyl-carrier protein] (EC 2.3.1.241; LAUROYLACYLTRAN-RXN)
   enzyme: lauroyl acyltransferase, encoded by lpxL (b1054); inhibited by lauroyl-CoA; Km α-Kdo-(2->4)-α-Kdo-(2->6)-lipid IVA 15 µM, a dodecanoyl-[acp] 7 µM; evidence: experimental, PMID 18656959
15. a myristoyl-[acp] + α-Kdo-(2->4)-α-Kdo-(2->6)-(lauroyl)-lipid IVA => α-D-Kdo-(2→4)-α-D-Kdo-(2→6)-lipid A + a holo-[acyl-carrier protein] (EC 2.3.1.243; MYRISTOYLACYLTRAN-RXN)
   enzyme: myristoyl-acyl carrier protein-dependent acyltransferase, encoded by lpxM (b1855); evidence: experimental, PMID 9099672
[lipid A-core biosynthesis (E. coli K-12)]
16. α-D-Kdo-(2→4)-α-D-Kdo-(2→6)-lipid A + ADP-L-glycero-β-D-manno-heptose => heptosyl-Kdo2-lipid A + ADP + H+ (EC 2.4.99.23; RXN0-5118)
   enzyme: ADP-heptose:Kdo2-lipid A heptosyltransferase, encoded by waaC (b3621); Km α-D-Kdo-(2→4)-α-D-Kdo-(2→6)-lipid A 9 µM; kcat α-D-Kdo-(2→4)-α-D-Kdo-(2→6)-lipid A 4.7 /s; evidence: experimental, PMID 11054112, 22059588. Note: Addition of detergent (Triton X-100) increases activity of the enzyme [PMID 22059588].
17. heptosyl-Kdo2-lipid A + ADP-L-glycero-β-D-manno-heptose => H+ + (heptosyl)2-Kdo2-lipid A + ADP (EC 2.4.99.24; RXN0-5061)
   enzyme: ADP-heptose—LPS heptosyltransferase, encoded by waaF (b3620); Km heptosyl-Kdo2-lipid A 0.41 µM, ADP-L-glycero-β-D-manno-heptose 0.57 µM; kcat heptosyl-Kdo2-lipid A 0.33 /s, ADP-L-glycero-β-D-manno-heptose 0.47 /s; evidence: experimental, PMID 11093236, 11054112, 35861590. Note: ADP-L-glycero-β-D-manno-heptopyranose is the sole physiological sugar donor for WaaL [PMID 11717579]. Purified HepII binds the native sugar donor with a KD of 0.66 µM and a sugar acceptor analogue (O-deacylated-Hep-Kdo2-Lipid A) with a KD of 0.48 µM [PMID 35861590].
18. (heptosyl)2-Kdo2-lipid A + ATP => α-Hep-(1→3)-4-O-phospho-α-Hep-(1→5)-[α-Kdo-(2→4)]-α-Kdo-(2→6)-lipid A (E. coli) + ADP + H+ (EC 2.7.1.235; RXN-22461)
   enzyme: lipopolysaccharide core heptose (I) kinase, encoded by waaP (b3630); cofactors: Mg2+; evidence: experimental, PMID 9756860, 11069912. Note: Lipopolysaccharide (LPS) purified from a waaP mutant was used as the acceptor in the in vitro assay. Mg2+ was required for activity and Ca2+ could not substitute [PMID 11069912].
19. ADP-L-glycero-β-D-manno-heptose + α-Hep-(1→3)-4-O-phospho-α-Hep-(1→5)-[α-Kdo-(2→4)]-α-Kdo-(2→6)-lipid A (E. coli) => (heptosyl)3-Kdo2-lipid A-phosphate (E. coli) + ADP + H+ (EC 2.4.99.25; RXN-22462)
   enzyme: lipopolysaccharide core heptosyltransferase, encoded by waaQ (b3632); evidence: experimental, PMID 9756860, 25957775. Note: A GFP-tagged fusion protein was purified and characterized by [PMID 25957775].
20. UDP-α-D-glucose + (heptosyl)3-Kdo2-lipid A-phosphate (E. coli) => glucosyl-(heptosyl)3-Kdo2-lipid A-phosphate + UDP + H+ (EC 2.4.1; RXN-22463)
   enzyme: lipopolysaccharide glucosyltransferase, encoded by waaG (b3631); inhibited by Ni2+, Co2+, Ca2+, Cu2+, Mg2+, Zn2+; evidence: experimental, PMID 368061, 24479701
21. glucosyl-(heptosyl)3-Kdo2-lipid A-phosphate + ATP => H+ + glucosyl-(heptosyl)3-Kdo2-lipid A-bisphosphate + ADP (EC 2.7.1; RXN0-5123)
   enzyme: lipopolysaccharide core heptose (II) kinase, encoded by waaY (b3625); evidence: experimental, PMID 9756860
22. UDP-α-D-galactose + glucosyl-(heptosyl)3-Kdo2-lipid A-bisphosphate => H+ + galactosyl-glucosyl-(heptosyl)3-Kdo2-lipid A-bisphosphate + UDP (EC 2.4.1; RXN0-5124)
   enzyme: lipopolysaccharide 1,6-galactosyltransferase, encoded by waaB (b3628); evidence: experimental, PMID 1624461, 24479701. Note: In vitro, the activity of the purified enzyme was measured with the unphosphorylated substrate glucosyl-(heptosyl)2-Kdo2-lipid A, the product of WaaG [PMID 24479701].
23. UDP-α-D-glucose + galactosyl-glucosyl-(heptosyl)3-Kdo2-lipid A-bisphosphate => H+ + galactosyl-(glucosyl)2-(heptosyl)3-Kdo2-lipid A-bisphosphate + UDP (EC 2.4.1.73; RXN0-5125)
   enzyme: UDP-D-glucose:(glucosyl)LPS α-1,3-glucosyltransferase, encoded by waaO (b3627); cofactors: Mg2+; evidence: experimental, PMID 1624461, 9765561, 24479701. Note: In vitro the activity of the purified enzyme was measured using [32P]galactosyl-glucosyl-heptosyl2-1-dephospho-Kdo2-lipid A as acceptor [PMID 24479701].
24. UDP-α-D-glucose + galactosyl-(glucosyl)2-(heptosyl)3-Kdo2-lipid A-bisphosphate => H+ + galactosyl-(glucosyl)3-(heptosyl)3-Kdo2-lipid A-bisphosphate + UDP (EC 2.4.1.58; RXN0-5126)
   enzyme: lipopolysaccharide glucosyltransferase, encoded by waaJ (b3626); evidence: experimental, PMID 10234827, 17631498
25. galactosyl-(glucosyl)3-(heptosyl)3-Kdo2-lipid A-bisphosphate + ADP-L-glycero-β-D-manno-heptose => lipid A-core oligosaccharide (E. coli K-12 core type) + ADP + H+ (EC 2.4.1; RXN0-5127)
   enzyme: ADP-heptose:LPS heptosyltransferase 4, encoded by waaU (b3623); evidence: computational, PMID 9535865

Genes (25): lpxA, lpxC, lpxD, lpxH, lpxB, lpxK, kdsD, gutQ, kdsA, kdsC, kdsB, waaA, lpxL, lpxM, waaC, waaF, waaP, waaQ, waaG, waaY, waaB, waaO, waaJ, waaU, acpP

Identifier: LPSSYN-PWY
Pathway class: Fatty Acids and Lipids Biosynthesis
Sub-pathways: lipid A-core biosynthesis (E. coli K-12); (Kdo)2-lipid A biosynthesis (E. coli); Kdo transfer to lipid IVA (E. coli); CMP-3-deoxy-D-manno-octulosonate biosynthesis; lipid IVA biosynthesis (E. coli)
Linked pathways: lipid A-core -> a lipopolysaccharide [in] + H2O [in] + ATP [in] => a lipopolysaccharide [out] + phosphate [in] + ADP [in] + H+ [in]
References: PMID 25919634

Summary:
General Background

Bacterial lipopolysaccharides (LPS) are unique and complex glycolipids that provide characteristic components of the outer monolayer of the outer membranes of gram-negative bacteria. Wild type LPS is composed of a hydrophobic domain lipid A (or endotoxin), a phosphorylated "core" oligosaccharide (core OS) and a distal O-specific polysaccharide (or O-antigen). Strains of E. coli K-12 normally do not make O-antigen, unless a mutation in the O-antigen operon is corrected [PMID 7517391]. O antigens are not needed for growth in the laboratory, but they protect bacteria from antibiotics and complement-mediated lysis. The lipid A and Kdo domains of LPS are required for growth [PMID 17362200, 12045108]. 

The lipid A (endotoxin) domain of LPS is a unique, glucosamine-based saccharolipid that serves as the hydrophobic anchor of LPS. It is the bioactive component of the molecule that is associated with gram-negative septic shock [PMID 15052329]. There are approximately 10^6 lipid A residues in an E. coli cell [PMID 17362200]. Lipid A of E. coli consists of a β (1'->6)-linked D-glucosamine disaccharide that carries four (R)-3-hydroxytetradecanoyl groups in positions 2, 3, 2', and 3' and two phosphoryl residues in positions 1 and 4'. The hydroxy fatty acids at positions 2' and 3' are acylated at their 3-hydroxyl groups by dodecanoic acid and tetradecanoic acid, respectively [PMID 3317748]. Given their conserved architecture, most types of lipid A molecules are detected at picomolar levels by TLR4 (toll-like receptor 4) of the innate immune system present on macrophages and endothelial cells of animals [PMID 12045108].

The core oligosaccharides are conceptually divided into two regions: the inner core (lipid A proximal) and the outer core. The inner core is highly conserved. It comprises three 3-deoxy-D-manno-oct-2-ulosonic acid (Kdo) and L-glycero-D-manno-heptose (Hep) residues and it is often phosphorylated. Structural diversity in the core oligosaccharide is limited by the constraints imposed by its essential role in outer membrane stability [PMID 12935355, 9791168]. E. coli mutants that lack the heptose region of the inner core display the "deep rough" phenotype characterized by changes in both the structure and the composition of the outer membrane leading to its instability [PMID 385128]. Deep rough mutants of E. coli activate expression of colanic acid exopolysaccharide, lose expression of pili and flagella and secrete a form of hemolysin with reduced hemolytic activity [PMID 1348243]. The outer core comprises a tri-hexose backbone modified with varying side-branch substitutions of hexose and acetamidohexose residues. The outer core region provides an attachment site for O antigen [PMID 9791168]. Mutations that eliminate synthesis of the outer core result in increased susceptibility to some hydrophobic compounds due to an indirect effect on core phosphorylation [PMID 2168379].

About This Pathway

E. coli lipid A is synthesized on the cytoplasmic surface of the inner membrane by a conserved pathway of nine constitutive enzymes. The first reaction of lipid A biosynthesis is the acylation of the sugar nucleotide UDP-GlcNAc by LpxA. Deacetylation of the product, UDP-3-O-(acyl)-GlcNAc by the zinc metalloenzyme LpxC is the committed reaction of the pathway. LpxC is an excellent target for the design of novel, gram-negative specific antibiotics. Following deacetylation, a second beta-hydroxymyristate moiety is incorporated by LpxD to generate UDP-2,3-diacylglucosamine. UDP-2,3-diacylglucosamine is cleaved at its pyrophosphate bond by the highly selective pyrophosphatase LpxH to form 2,3-diacylglucosamine-1-phosphate (lipid X). A beta,1'-6 linked disaccharide is then generated by the condensation of another molecule of UDP-2,3-diacylglucosamine with lipid X by LpxB. A specific kinase, LpxK next phosphorylates the 4' position of the disaccharide to form lipid IVA. The kinase product, lipid IVA, is of great interest because it possesses some of the properties of endotoxins [PMID 12045108].

E. coli LPS contains two Kdo residues that are transferred to lipid IVA by a bifunctional enzyme, encoded by waaA. The chromosomal waa region (formerly rfa) contains the major core-oligosaccharide assembly operons, and E. coli K-12 provided the first waa region sequenced in its entirety [PMID 12935355]. The last steps of E. coli lipid A biosynthesis involve the addition of lauroyl and myristoyl residues to the distal glucosamine unit (generating acyloxyacyl moieties by LpxL and LpxM respectively. The completed lipid A-Kdo2 serves as the acceptor on which the core oligosaccharide and lipo-oligosaccharide chains are assembled. 

The lipid A-core portion (known as rough LPS (R-LPS)) is synthesized by a conserved pathway. The mechanism involves sequential glycosyl transfer from nucleotide sugar precursors with a co-coordinated complex of membrane-associated glycosyltransferases (Waa proteins) acting at the cytoplasmic surface of the inner membrane (IM). The modification of the core region of E. coli LPS requires the action of three enzymes, viz. WaaP (an LPS kinase), WaaY (an enzyme required for a second phosphorylation) and WaaQ (a transferase that adds the side-branch heptose). The WaaP enzyme is the most important of these activities since the modifications must proceed in the strict order WaaPQY. Mutants lacking WaaP activity exhibit the deep rough phenotype and are avirulent. Mutant LPSs lacking the outer core (waaG) are phosphorylated inefficiently by WaaP [PMID 10986272]. Conversely, the loss of phosphorylation results in a decreased efficiency of core extension, leading to more truncated cores than seen in the wild type. 

The lipid A-core is then flipped to the outer surface of the inner membrane by the ATP-binding cassette (ABC) transporter, MsbA. An additional integral membrane protein, YhjD, has recently been implicated in LPS export across the IM. The smallest LPS derivative that supports viability in E. coli is lipid IVA. However, it requires mutations in either MsbA or YhjD, to suppress the normally lethal consequence of an incomplete lipid A [PMID 18480051]. Recent studies with deletion mutants implicate the periplasmic protein LptA, the cytosolic protein LptB, and the IM proteins LptC, LptF, and LptG in the subsequent transport of nascent LPS to the outer membrane (OM), where the LptD/LptE complex flips LPS to the outer surface [PMID 18768814].

This topic has been reviewed in [PMID 17362200, 15052329, 12935355, 12045108, 9791168, 9157235, 8330896, 2663021, 3317748, 2446369].
